EC 4.3.1.24: phenylalanine ammonia-lyase (BRENDA) (part 3 of 7)
Reaction: L-phenylalanine = trans-cinnamate + NH3

Singh, K.; Kumar, S.; Rani, A.; Gulati, A.; Ahuja, P.S. Phenylalanine ammonia-lyase (PAL) and cinnamate 4-hydroxylase (C4H) and catechins (flavan-3-ols) accumulation in tea (2009), Funct. Integr. Genomics, 9, 125-134.
Organisms: Camellia sinensis
Protein: Q672H7
Natural substrates and products: L-phenylalanine -> (E)-cinnamate + NH3 (first step in phenylpropanoid and flavonoid biosynthesis pathways, overview); the core reactions of phenylpropanoid metabolism involve three enzymes, phenylalanine ammonia-lyase, cinnamate 4-hydroxylase, and 4-coumarate coenzyme A ligase, pathway, overview
Substrates and products: L-phenylalanine -> (E)-cinnamate + NH3
Inhibitors (-): the plant hormones abscisic acid and gibberellic acid GA3 or drought stress lead to downregulation of PAL within several days
Source tissue: leaf (PAL expression is constitutive in leaves throughout development and decline only in the most mature stage, overview)
Cloning: DNA and amino acid sequence determination and analysis, primers designed from GenBank sequence D26596, UniProt ID P45726, semiquantitative expression analysis by RT-PCR
Names used: PAL

Chakraborty, M.; Karun, A.; Mitra, A. Accumulation of phenylpropanoid derivatives in chitosan-induced cell suspension culture of Cocos nucifera (2008), J. Plant Physiol., 166, 63-71.
Organisms: Cocos nucifera
Substrates and products: L-phenylalanine -> (E)-cinnamate + NH3
Inhibitors (-): aminooxyacetic acid
Expression: up-regulated (a 4fold increase of PAL activity is observed in chitosan-stimulated cell cultures (0.01 mg/ml) at 24 h post-elicitation)
Source tissue: callus cell culture; endosperm
Names used: PAL

Xu, F.; Cai, R.; Cheng, S.; Du, H.; Wang, Y.; Cheng, S. Molecular cloning, characterization and expression of phenylalanine ammonia-lyase gene from Ginkgo biloba (2008), Afr. J. Biotechnol., 7, 721729.
Organisms: Ginkgo biloba
Protein: A7UHB6 (gene GbPAL)
Natural substrates and products: L-phenylalanine -> (E)-cinnamate + NH3 (first step in flavonoid biosynthesis, the enzyme might have a regulatory role in flavonoid biosynthesis at transcriptional level)
Substrates and products: L-phenylalanine -> (E)-cinnamate + NH3
Activators (+): the enzyme is induced by various stresses, e.g. by UV-B light, wounding, cold, and salicylic acid
Source tissue: leaf (high expression level); broad and constitutive tissue expression, temporal expression profiling analysis, overview; stem (high expression level)
Subunits: x * 79100, sequence calculation
Molecular weight: 79100 Da (x * 79100, sequence calculation)
pI: 5.96 (sequence calculation)
Cloning: gene GbPAL, DNA and amino acid sequence determination and analysis, the gene is intron-less and belongs to a small multi-gene family, expression analysis and sequence comparison

Zhang, S.; Zhang, F.; Hua, B. Enhancement of phenylalanine ammonia lyase, polyphenoloxidase, and peroxidase in cucumber seedlings by Bemisia tabaci (Gennadius) (Hemiptera: Aleyrodidae) infestation (2008), Agric. Sci. China, 7, 82-87.
Organisms: Cucumis sativus
Protein: cucumber
Natural substrates and products: L-phenylalanine -> (E)-cinnamate + NH3 (the enzyme is involved in the plant's defense system)
Substrates and products: L-phenylalanine -> (E)-cinnamate + NH3
Activators (+): infection with Bemisia tabaci strongly induces the enzyme in cucumber with a first high activity peak by 23.1% at 6 h after infection and the highest activitypeak by 29.1% at 48 h after infection compared to the control
Source tissue: seedling (with four expanded leaves)
pH optimum: 8.8 (assay at)
Temperature optimum: 30 °C (assay at)
Names used: PAL

Wang, W.; Yue, H.; Yuan, Q.; Wang, W. Biosynthesis of 15NL-phenylalanine by phenylalanine ammonia-lyase from Rhodotorula glutinis (2009), Amino Acids, 36, 231-233.
Organisms: Rhodotorula glutinis, Rhodotorula glutinis AS2.102
Natural substrates and products: L-phenylalanine -> (E)-cinnamate + NH3 [Rhodotorula glutinis, Rhodotorula glutinis AS2.102]
Substrates and products: L-phenylalanine <=> (E)-cinnamate + NH3 (the enzyme catalyzes the reverse reaction from a 2% trans-cinnamic acid with (NH4)2SO4 solution) [Rhodotorula glutinis, Rhodotorula glutinis AS2.102]
pH optimum: 8.8 (assay at) [Rhodotorula glutinis]
Temperature optimum: 30 °C (assay at) [Rhodotorula glutinis]
Application: synthesis (the enzyme is useful for an economic way for biosynthesis of 15NL-phenylalanine, yield and purity of 15NL-phenylalanine reach 71% and 99.3%, respectively) [Rhodotorula glutinis]
Names used: PAL [Rhodotorula glutinis]

Bazukyan, I.L.; Vardanyan, A.E.; Hambardzumyan, A.A.; Tozalakyan, P.V.; Popov, Y.G. Catalytic properties of Rhodotorula aurantiaca KM-1 phenylalanine ammonia-lyase (2009), Appl. Biochem. Microbiol., 45, 17-21.
Organisms: Buckleyzyma aurantiaca, Buckleyzyma aurantiaca KM-1, Rhodotorula glutinis
Protein: PAL (Q2VMT1) (fragment) [Rhodotorula glutinis]
Natural substrates and products: L-phenylalanine -> (E)-cinnamate + NH3 [Buckleyzyma aurantiaca, Rhodotorula glutinis, Buckleyzyma aurantiaca KM-1]
Activators (+): 2-mercaptoethanol (activation by 2-mercaptoethanol, EDTA, and ascorbic acid. The effects of EDTA and ascorbic acid are additive) [Buckleyzyma aurantiaca, Rhodotorula glutinis]; ascorbic acid (activation by 2-mercaptoethanol, EDTA, and ascorbic acid. The effects of EDTA and ascorbic acid are additive) [Buckleyzyma aurantiaca, Rhodotorula glutinis]; EDTA (activation by 2-mercaptoethanol, EDTA, and ascorbic acid. The effects of EDTA and ascorbic acid are additive) [Buckleyzyma aurantiaca, Rhodotorula glutinis]
Inhibitors (-): D-phenylalanine (competitive inhibition) [Buckleyzyma aurantiaca, Rhodotorula glutinis]
Ki: inhibition kinetics [Buckleyzyma aurantiaca, Rhodotorula glutinis]; 3.3 mM for D-phenylalanine [Rhodotorula glutinis]; 3.38 mM for D-phenylalanine [Buckleyzyma aurantiaca]
KM: Michaelis-Menten kinetics [Buckleyzyma aurantiaca, Rhodotorula glutinis]; 0.25 mM for L-phenylalanine [Rhodotorula glutinis]; 1.33-1.75 mM for L-phenylalanine (in presence or absence of D-phenylalanine) [Buckleyzyma aurantiaca]
Specific activity: 1.07-2.5 µmol/min/mg [Rhodotorula glutinis]
pH optimum: 8.9 (assay at) [Buckleyzyma aurantiaca, Rhodotorula glutinis]
Temperature optimum: 30 °C (assay at) [Buckleyzyma aurantiaca, Rhodotorula glutinis]
pH stability: 6.55 (most stable at) [Buckleyzyma aurantiaca, Rhodotorula glutinis]
Thermal stability: 57 °C (15 min, loss of 50% activity) [Buckleyzyma aurantiaca, Rhodotorula glutinis]; 65 °C (10 min, loss of activity) [Buckleyzyma aurantiaca]
Stability: enzyme stabilization by 20% glycerol, 2-mercaptoethanol at 10 mM, 5 mM EDTA, and 2% ascorbic acid or 5 mM EDTA + 2% ascorbic acid [Buckleyzyma aurantiaca]; glycerol stabilizes the enzyme [Rhodotorula glutinis]
Names used: L-phenylalanine ammonia-lyase [Buckleyzyma aurantiaca, Rhodotorula glutinis]; PAL [Buckleyzyma aurantiaca, Rhodotorula glutinis]

Kiselev, K.V.; Dubrovina, A.S.; Bulgakov, V.P. Phenylalanine ammonia-lyase and stilbene synthase gene expression in rolB transgenic cell cultures of Vitis amurensis (2008), Appl. Microbiol. Biotechnol., 82, 647-655.
Organisms: Vitis amurensis
Protein: wild-growing grape, genes PAL1, PAL2, and PAL3
Natural substrates and products: L-phenylalanine -> (E)-cinnamate + NH3 (phenylalanine ammonia-lyase is the first enzyme in the phenylpropanoid pathway catalyzing monooxidative deamination of phenylalanine to produce cinnamate, overview)
Substrates and products: L-phenylalanine -> (E)-cinnamate + NH3
Activators (+): PAL1 and PAL2 are upregulated 1.3-3.8fold in transgenic cells expressing recombinant plant oncogene rolB of Agrobacterium rhizogenes, overview
Source tissue: callus (VB2 and VB1 callus cultures)
Cloning: the expression of genes PAL1 and PAL2, but not PAL3, is upregulated in transgenic cells expressing recombinant plant oncogene rolB of Agrobacterium rhizogenes, expression analysis, overview
Names used: PAL

Okada, T.; Mikage, M.; Sekita, S. Molecular characterization of the phenylalanine ammonia-lyase from Ephedra sinica (2008), Biol. Pharm. Bull., 31, 2194-2199.
Organisms: Ephedra sinica
Protein: Espal1 (B5U983) (PAL1; several pal genes encode at least four isoforms of PAL)
Natural substrates and products: L-phenylalanine -> (E)-cinnamate + NH3 (in ephedrine alkaloid biosynthesis in Ephedra, trans-cinnamic acid produced from a PAL reaction is converted into benzoic acid or benzoyl-CoA by beta-oxidation, branching off from the common phenylpropanoid pathway, biosynthetic pathway of ephedrine alkaloids, overview)
Substrates and products: L-phenylalanine -> (E)-cinnamate + NH3
KM: 0.112 mM for L-phenylalanine (pH 8.5, 37°C, isozyme PAL3); 0.144 mM for L-phenylalanine (pH 8.5, 37°C, isozyme PAL2); 0.152 mM for L-phenylalanine (pH 8.5, 37°C, isozyme PAL1); 0.18 mM for L-phenylalanine (pH 8.5, 37°C, isozyme PAL4)
kcat: 0.362 s-1 for L-phenylalanine (pH 8.5, 37°C, isozyme PAL3); 0.457 s-1 for L-phenylalanine (pH 8.5, 37°C, isozyme PAL2); 0.516 s-1 for L-phenylalanine (pH 8.5, 37°C, isozyme PAL4); 0.588 s-1 for L-phenylalanine (pH 8.5, 37°C, isozyme PAL1)
Specific activity: 0.0000115 µmol/min/mg (aerial plant parts); 0.0000783 µmol/min/mg (roots)
Source tissue: the expression of pal genes in the roots is higher than in the plants aerial parts, the activity of PAL in the roots is also higher than in the aerial parts; root
Subunits: x * 79000, about, PAL isozymes, sequence calculation
Molecular weight: 79000 Da (x * 79000, about, PAL isozymes, sequence calculation)
pH optimum: 8.5 (assay at)
Temperature optimum: 37 °C (assay at)
Cloning: DNA and amino acid sequence determination, analysis, and comparison of PAL isozymes, expression and phylogenetic analysis
Names used: Ephedra sinica and and Pinus sp. PAL form a gymnosperm-type PAL subfamily; PAL

Godinez-Vidal, D.; Rocha-Sosa, M.; Sepulveda-Garcia, E.B.; Lara-Reyna, J.; Rojas-Martinez, R.; Zavaleta-Mejia, E. Phenylalanine ammonia lyase activity in chilli CM-334 infected by Phytophthora capsici and Nacobbus aberrans (2008), Eur. J. Plant Pathol., 120, 299-303.
Organisms: Capsicum annuum
Protein: B5LAW0 (Serrano type strain CM-334)
Natural substrates and products: L-phenylalanine -> (E)-cinnamate + NH3 (a key enzyme in the synthesis of phenolic compounds, including phytoalexins, with anti-microbial antimicrobial properties that are important in the defence of plants)
Substrates and products: L-phenylalanine -> (E)-cinnamate + NH3
Inhibitors (-): infections with pathogen Nacobbus aberrans alone or in combination with Phytophthora capsici suppress the enzyme expression in strain CM-334 leading to a reduction of enzyme activity by 48% after 21 days, overview
Source tissue: root
Names used: PAL

Shah, R.M.; D'Mello, A.P. Strategies to maximize the encapsulation efficiency of phenylalanine ammonia lyase in microcapsules (2008), Int. J. Pharm., 356, 61-68.
Organisms: Rhodotorula glutinis
Natural substrates and products: L-phenylalanine -> (E)-cinnamate + NH3
Specific activity: relative enzyme activity and encapsulation efficiency in microcapsules, overview
Source tissue: commercial preparation
Variants: activity PAL encapsulated in cellulose nitrate microcapsules is only 23% of the activity of PAL in Tris buffer due to its incomplete encapsulation, optimzation of encapsulation method and efficiency, method, PAL activity free in the aqueous core of the microcapsules is 85.7% of the total activity in the homogenate of the microcapsules, while the activity of PAL bound to the membrane of the microcapsules is 14.3% of the total activity in the homogenate of the microcapsules, overview
Subunits: tetramer (4 * 80000, SDS-PAGE)
Molecular weight: 80000 Da (4 * 80000, SDS-PAGE); 320000 Da (gel filtration)
pH optimum: 8.5 (assay at)
Temperature optimum: 37 °C (assay at)
Purification: further 2fold purification of the commercial preparation by gel filtration
Names used: PAL

Lam, M.; Scaman, C.H.; Clemens, S.; Kermode, A. Retention of phenylalanine ammonia-lyase activity in wheat seedlings during storage and in vitro digestion (2008), J. Agric. Food Chem., 56, 11407-11412.
Organisms: Triticum aestivum
Protein: var. Red Spring
Natural substrates and products: L-phenylalanine -> (E)-cinnamate + NH3
Inhibitors (-): trans-cinnamic acid (product inhibition, PAL is tightly regulated by a feedback mechanism)
Source tissue: leaf; root; seed; seedling
Variants: development of an encapsulation method and optimzation of enzyme stability, overview
pH optimum: 8.8
Temperature optimum: 37 °C (assay at)
pH stability: 2.5-9.5 (1 h, loss of about 50% activity at pH 2.5, and of 38% at pH 9.5, highly stable at pH 8.8, in absence of L-Phe, but loss of about 50% activity after 30 min in presence of L-Phe)
Stability: the plant cell walls provide protection of PAL during in vitro digestion
Storage: -20°C, PAL activity in freeze-dried wheat seedling tissues following three months of storage range from 62% in the leaf to 89% in root/residual seed tissues, after a 3 h two-stage in vitro digestion, 36% and 42% recovery of PAL activity is associated with chopped fresh leaf and root/residual seed tissues respectively, no activity is recovered from freeze-dried tissues
Application: medicine (the enzyme can be used as oral therapeutic, in an encapsulated form, in phenylketonuria/hyperphenylalaninemia)
Names used: PAL

Chang, A.; Lim, M.H.; Lee, S.W.; Robb, E.J.; Nazar, R.N. Tomato phenylalanine ammonia-lyase gene family, highly redundant but strongly underutilized (2008), J. Biol. Chem., 283, 33591-33601.
Organisms: Solanum lycopersicum
Protein: PAL (P35511) (cv. Craigella near-isolines, susceptible CSG CR 26 and resistant CRG CR 218 to Verticillium dahliae race 1, multi-gene family with about 26 copies in the diploid genome)
Natural substrates and products: L-phenylalanine -> (E)-cinnamate + NH3 (phenylalanine ammonia-lyase is an important enzyme in both plant development and pathogen defense)
Substrates and products: L-phenylalanine -> (E)-cinnamate + NH3
Source tissue: leaf
Cloning: PAL genes, multi-gene family with about 26 copies in the diploid genome, DNA and amino acid sequence determination and analysis, distribution of PAL gene sequences in the tomato genome, overview, very active silencing suggesting aggressive competition between PAL gene duplication and copy inactivation during PAL gene evolution, expression analysis of isozymes in plants, overview. Expression in Escherichia coli strain DH5alpha
Names used: PAL

Pan, H.; Wang, Y.; Zhang, Y.; Zhou, T.; Fang, C.; Nan, P.; Wang, X.; Li, X.; Wei, Y.; Chen, J. Phenylalanine ammonia lyase functions as a switch directly controlling the accumulation of calycosin and calycosin-7-O-beta-D-glucoside in Astragalus membranaceus var. mongholicus plants (2008), J. Exp. Bot., 59, 3027-3037.
Organisms: Astragalus mongholicus
Protein: PAL1 (Q52QH3) (PAL1; var. mongholicus, i.e. Astralagus mongholicus, a Chinese traditional medicinal herb, gene PAL1)
Natural substrates and products: L-phenylalanine -> (E)-cinnamate + NH3 (the enzyme catalyzes the first step in the biosynthetic pathway leading to calycosin-7-O-beta-D-glucoside, overview. Accumulation of mRNA for calycosin-7-O-beta-Dglucoside pathway genes during different temperature treatments); phenylalanine ammonia lyase PAL1 functions as a switch directly controlling the accumulation of calycosin and calycosin-7-O-beta-D-glucoside in Astragalus membranaceus var. mongholicus plants by limiting the compound levels in a light-dependent manner during low temperature treatment, overview
Substrates and products: L-phenylalanine -> (E)-cinnamate + NH3
Activators (+): accumulation of mRNA for calycosin-7-O-beta-D-glucoside pathway genes during different temperature treatments
Inhibitors (-): L-alpha-aminooxy-beta-phenylpropionic acid
Source tissue: leaf; root
pH optimum: 8.8 (assay at)
Temperature optimum: 40 °C (assay at)
Temperature range: accumulation of mRNA for calycosin-7-O-beta-Dglucoside pathway genes during different temperature treatments, overview
Names used: PAL

Wang, L.; Gamez, A.; Archer, H.; Abola, E.E.; Sarkissian, C.N.; Fitzpatrick, P.; Wendt, D.; Zhang, Y.; Vellard, M.; Bliesath, J.; Bell, S.M.; Lemontt, J.F.; Scriver, C.R.; Stevens, R.C. Structural and biochemical characterization of the therapeutic Anabaena variabilis phenylalanine ammonia lyase (2008), J. Mol. Biol., 380, 623-635.
Organisms: Trichormus variabilis
Reaction and mechanism: L-phenylalanine = trans-cinnamate + NH3 (analysis of active-site structure analysis and reaction mechanism in which the amino group of the phenylalanine substrate is attacked directly by the 4-methylidene-imidazole-5-one prosthetic group, the reaction proceeds through a carbanion intermediate, Tyr78 acts as a general base, helix-to-loop conformational switch in the helices flanking the inner active-site loop that regulates accessibility of the active site, modeling, overview)
Natural substrates and products: L-phenylalanine -> (E)-cinnamate + NH3
Substrates and products: structure-function relationship, with helix-loop conformational switch, overview
Cofactors: 4-methylidene-imidazole-5-one (deamination of L-Phe is dependent upon a 4-methylidene-imidazole-5-one prosthetic group that is produced by the posttranslational condensation of a sequential Ala-Ser-Gly triad in the enzyme)
KM: 0.05 mM for phenylalanine (C503S/C565S mutant PAL); 0.06 mM for L-phenylalanine (wild-type PAL)
kcat: 4 s-1 for phenylalanine (C503S/C565S mutant PAL); 4.6 s-1 for L-phenylalanine (wild-type PAL)
Specific activity: 1.7 µmol/min/mg (wild-type PAL); 2.2 µmol/min/mg (C503S/C565S mutant PAL)
Variants: C503S (site-directed mutagenesis); C503S/C565S (site-directed mutagenesis, structure analysis and comparison to the wild-type enzyme, the mutant shows increased activity and resistance to proteases compared to the wild-type enzyme); C565S (site-directed mutagenesis)
pH optimum: 7.5-8.5 (C503S/C565S mutant PAL)
pH range: 4-12 (pH-dependent activity profile)
Temperature optimum: 37 °C (assay at)
Crystal structure: C503S/C565S mutant PAL, sitting drop vapor diffusion method, 25°C, mixing of equal volumes of 300 nl of protein and reservoir solutions, the latter containing 12-20% PEG 1500 and 100 mM succinic acid, sodium dihydrogen phosphate, and glycine, pH 7.0, versus 0.07 ml of reservoir solution, cryoprotection by 25% glucose, X-ray diffraction structure determination and analysis at 1.87 A resolution, modeling
Application: pharmacology (the ability of PAL to catalyze the conversion of L-Phe into nontoxic compounds in the absence of additional cofactors leads to its use as a therapeutic agent for the treatment of phenylketonuria)
Names used: PAL

Kimura, S.; Chikagawa, Y.; Kato, M.; Maeda, K.; Ozeki, Y. Upregulation of the promoter activity of the carrot (Daucus carota) phenylalanine ammonia-lyase gene (DcPAL3) is caused by new members of the transcriptional regulatory proteins, DcERF1 and DcERF2, which bind to the GCC-box homolog and act as an activator (2008), J. Plant Res., 121, 499-508.
Organisms: Daucus carota
Protein: Q852S1 (Q852S1: at least two active PAL genes, gene DcPAL1 encodes isozyme PAL1; Q852S1: PAL3; at least two active PAL genes, gene DcPAL3 encodes isozyme PAL3)
Natural substrates and products: L-phenylalanine -> (E)-cinnamate + NH3 (regulatory mechanism on PAL gene expression, overview)
Substrates and products: L-phenylalanine -> (E)-cinnamate + NH3
Activators (+): transcriptional activation by binding of DcERF1, but not by DcERF2. The trans-activating factors DcERF1 and DcERF2, ethylene-responsive element-binding factors, to the GCC-box homolog sequence, specifically interact with the promoter region, binding specificity, overview. DcERF2 can function as a transcriptional activator when it is localized in the nucleus of carrot protoplasts; transcriptional activation by binding of DcERF1, but not by DcERF2. The trans-activating factors DcERF1 and DcERF2, ethylene-responsive element-binding factors, to the GCC-box homolog sequence, specifically interact with the promoter region, binding specificity, overview. The full DcPAL3 promoter abolishes the upregulation ability of DcERF1. DcERF2 can function as a transcriptional activator when it is localized in the nucleus of carrot protoplasts
Inhibitors (-): DcPAL3 promoter activity is strongly repressed by 2,4-dichlorophenoxyacetic acid
Source tissue: cell suspension culture; cell suspension culture (DcPAL3 gene expression occurs in anthocyanin-synthesizing cells)
Variants: construction of a loss-of-function mutant DcPAL3 promoter-reporter construct and transient expression in protoplasts prepared from carrot suspension-cultured cells
Cloning: transient expression of a loss-of-function mutant DcPAL3 promoter-reporter construct in protoplasts prepared from carrot suspension-cultured cells, both the GCC-box homolog and the box-L are required for overall DcPAL3 expression. Possible different mechanism in the normal and variant cultured cell lines, respectively, in terms DcPAL3 promoter regulation
Names used: PAL1; PAL3

Goldson, A.; Lam, M.; Scaman, C.H.; Clemens, S.; Kermode, A. Screening of phenylalanine ammonia lyase in plant tissues, and retention of activity during dehydration (2008), J. Sci. Food Agric., 88, 619-625.
Organisms: Triticum aestivum
Protein: PAL (Q43210) (avr. red spring)
Natural substrates and products: L-phenylalanine -> (E)-cinnamate + NH3 (PAL is a key enzyme in plant stress responses)
Substrates and products: L-phenylalanine -> (E)-cinnamate + NH3
Cofactors: 3,5-dihydro-5-methylidene-4H-imidazol-4-one (prosthetic group)
Activators (+): the enzyme expression is incuced by diverse factors, including pathogenic attack, tissue wounding and UV irradiation, and low temperature
Specific activity: tissue specific enzyme activity per g fresh weight, overview
Source tissue: endosperm (from seddlings, 74 kDa isozyme); leaf (from seedlings, three isozymes of 74 kDa, 83 kDa, and 103 kDa molecular weight); root (from seedlings, 74 kDa isozyme); seedling (7-days-old)
Post-translational modification: glycoprotein (PAL exhibits three potential sites for N-linked glycosylation)
Subunits: tetramer (wheat seedlings contain isozymes of 74 kDa, 83 kDa, and 103 kDa molecular weight)
Molecular weight: wheat seedlings contain isozymes of 74 kDa, 83 kDa, and 103 kDa molecular weight; 74000 Da; 83000 Da; 103000 Da
pH optimum: 8.8 (assay at)
Temperature optimum: 37 °C (assay at)
Storage: effects of freezing temperature on PAL activity of freeze-dried tissues, overview, -18°C results in the best retention of PAL activity
Application: medicine (PAL activity is able to effect a reduction in phenylalanine levels and hence provide the basis of a unique therapy for human hyperphenylalaninemic patients)
Names used: PAL

Cui, J.D.; Jia, S.R.; Sun, A.Y. Influence of amino acids, organic solvents and surfactants for phenylalanine ammonia lyase activity in recombinant Escherichia coli (2008), Lett. Appl. Microbiol., 46, 631-635.
Organisms: Rhodotorula toruloides
Protein: PAL (P11544) (gene pal)
Natural substrates and products: L-phenylalanine -> (E)-cinnamate + NH3
Activators (+): acetone (9.0fold); cetyl trimethyl ammonium bromide (8.2fold); induction by the combination of L-phenylalanine and L-tyrosine, Ethanol, isopropyl alcohol and chloroform fail to enhance PAL activity significantly
pH optimum: 8.8 (assay at)
Temperature optimum: 30 °C (assay at)
Cloning: expression in Escherichia coli strain JM109
Names used: PAL

Roura, S.I.; Pereyra, L.; del Valle, C.E. Phenylalanine ammonia lyase activity in fresh cut lettuce subjected to the combined action of heat mild shocks and chemical additives (2008), LWT-Food Sci. Technol., 41, 919-924.
Organisms: Lactuca sativa
Protein: var. Col, romaine lettuce
Natural substrates and products: L-phenylalanine -> (E)-cinnamate + NH3
Inhibitors (-): heat-shock treatment with chlorinated water and ascorbic acid, or with chlorinated water and CaCl2 reduces the enzyme activity, stronger reduction with the latter variant, effects of timing of the treatment before or immediately after cutting, overview
Source tissue: leaf
Names used: PAL

Song, J.; Wang, Z. Molecular cloning, expression and characterization of a phenylalanine ammonia-lyase gene (SmPAL1) from Salvia miltiorrhiza (2008), Mol. Biol. Rep., 36, 939-952.
Organisms: Salvia miltiorrhiza
Protein: pal1 (A9XIW5) (gene pal1)
Natural substrates and products: L-phenylalanine -> (E)-cinnamate + NH3
Substrates and products: L-phenylalanine -> (E)-cinnamate + NH3 (Ala-Ser-Gly triad)
Subunits: x * 77105, sequence calculation; tertiary structure of SmPAL1, homology-based modeling, overview
Molecular weight: 77105 Da (x * 77105, sequence calculation)
pI: 6.31 (sequence calculation)
Cloning: gene pal1, transcription profile, expression in Escherichia coli strain M15
Names used: PAL1

Chen, J.; He, L.; Jiang, Y.; Wang, Y.; Joyce, D.C.; Ji, Z.; Lu, W. Role of phenylalanine ammonia-lyase in heat pretreatment-induced chilling tolerance in banana fruit (2008), Physiol. Plant., 132, 318-328.
Organisms: Musa sp.
Protein: AAA Cavendish. cv. Brazil, banana, isozymes PAL1 and PAL2
Natural substrates and products: L-phenylalanine -> (E)-cinnamate + NH3
Activators (+): heat treatment at 38°C for 3 days induces accumulation of PAL protein
Inhibitors (-): 2-aminoindan-2-phosphonic acid (strongly inhibits PAL activity, such that PAL activity is reduced to about 48.2% of the control level at 9 days of storage at 8°C)
Source tissue: exocarp; fruit
Subunits: x * 70000, SDS-PAGE
Molecular weight: 70000 Da (x * 70000, SDS-PAGE)
pH optimum: 8.9 (assay at)
Temperature optimum: 37 °C (assay at)
Storage: 2-aminoindan-2-phosphonic acid strongly inhibits PAL activity, such that PAL activity is reduced to about 48.2% of the control level at 9 days of storage at 8°C; heat pretreatment at 38°C for 3 days induces accumulation of PAL protein. During storage at 8°C for 12 days, the amounts of PAL protein in peel tissues of control and heat-pretreated fruit increase, reaching a maximum after 9 days and finally decrease by 12 days of storage, the heat-pretreated banana fruit peel tissue is consistently stronger than that of the control fruit at any time during chilling storage
Names used: PAL

De Paolis, A.; Pignone, D.; Morgese, A.; Sonnante, G. Characterization and differential expression analysis of artichoke phenylalanine ammonia-lyase-coding sequences (2008), Physiol. Plant., 132, 33-43.
Organisms: Cynara cardunculus var. scolymus
Protein: pal1 (B1GS29), pal3a (B1GS31), pal2 (B1GS33) (gene pal3b; gene pal4; pal1 (B1GS29): gene pal1, fragment; gene pal1; pal3a (B1GS31): gene pal3a, fragment; gene pal3a; pal2 (B1GS33): gene pal2, fragment; gene pal2)
Natural substrates and products: L-phenylalanine -> (E)-cinnamate + NH3
Cloning: gene pal1, genomic library screening, DNA and amino acid sequence determination and analysis, expression and phylogenetic analysis, recombinant expression in Escherichia coli strain XL1-Blue, identification of cis-acting regulatory DNA elements; gene pal2, genomic library screening, DNA and amino acid sequence determination and analysis, expression and phylogenetic analysis, recombinant expression in Escherichia coli strain XL1-Blue, identification of cis-acting regulatory DNA elements; gene pal3a, genomic library screening, DNA and amino acid sequence determination and analysis, expression and phylogenetic analysis, recombinant expression in Escherichia coli strain XL1-Blue, identification of cis-acting regulatory DNA elements; gene pal3b, genomic library screening, DNA and amino acid sequence determination and analysis, expression and phylogenetic analysis, recombinant expression in Escherichia coli strain XL1-Blue, identification of cis-acting regulatory DNA elements; gene pal4, genomic library screening, DNA and amino acid sequence determination and analysis, expression and phylogenetic analysis, recombinant expression in Escherichia coli strain XL1-Blue, identification of cis-acting regulatory DNA elements
Names used: PAL; PAL1; PAL3a; PAL3b; PAL4

Ma, L.Q.; Gao, D.Y.; Wang, Y.N.; Wang, H.H.; Zhang, J.X.; Pang, X.B.; Hu, T.S.; Lue, S.Y.; Li, G.F.; Ye, H.C.; Li, Y.F.; Wang, H. Effects of overexpression of endogenous phenylalanine ammonia-lyase (PALrs1) on accumulation of salidroside in Rhodiola sachalinensis (2008), Plant Biol., 10, 323-333.
Organisms: Rhodiola sachalinensis
Protein: PALcl1 (Q5EIB6) (PALrs1; gene PALrs1)
Natural substrates and products: L-phenylalanine -> (E)-cinnamate + NH3 (the enzyme is involved in the biosynthesis of salidroside, an effective adaptogenic drug extracted from the medicinal plant Rhodiola sachalinensis, two different possible biosynthetic pathways via tyrosol, overview)
Substrates and products: L-phenylalanine -> (E)-cinnamate + NH3
Source tissue: callus; leaf; root (low expression level); stem
Variants: overexpression of the PALrs1 gene in Rhodiola sachalinensis plants results in a 3.3fold increase in 4-coumaric acid content, while levels of tyrosol and salidroside are 4.7fold and 7.7fold, respectively, lower in PALrs1 transgenic plants than in controls
Subunits: x * 77450, PALrs1, sequence calcualtion
Molecular weight: 77450 Da (x * 77450, PALrs1, sequence calcualtion)
pI: 6.5 (sequence calcualtion)
Cloning: gene PALrs1, DNA and amino acid sequence determination and analysis, and analysis of egenomic structure, overview. Expression of PALrs1 under the 35S promoter with double-enhancer sequences from CaMV-W and TMV-W fragments in Rhodiola sachalinensis via Agrobacterium tumefaciens transfection method
Application: synthesis (the enzyme is involved in and useful for production salidroside, an effective adaptogenic drug from the medicinal plant Rhodiola sachalinensis)
Names used: PALrs1

Wen, P.; Chen, J.; Wan, S.; Kong, W.; Zhang, P.; Wang, W.; Zhan, J.; Pan, Q.; Huang, W. Salicylic acid activates phenylalanine ammonia-lyase in grape berry in response to high temperature stress (2008), Plant Growth Regul., 55, 1-10.
Organisms: Vitis vinifera
Protein: PAL (P45735) (cv. Cabernet Sauvignon)
Natural substrates and products: L-phenylalanine -> (E)-cinnamate + NH3 (key enzyme in phenylpropanoid metabolism of grape berry)
Substrates and products: L-phenylalanine -> (E)-cinnamate + NH3
Activators (+): salicylic acid (activates phenylalanine ammonia-lyase in grape berry in response to high temperature stress, it also induces the accumulation of PAL mRNA and the synthesis of new PAL protein, in addition to increasing the enzyme activity, under high temperature stress)
Source tissue: fruit (berry)
pH optimum: 8.9 (assay at)
Temperature optimum: 37 °C (assay at)
Names used: PAL

Sreelakshmi, Y.; Sharma, R. Differential regulation of phenylalanine ammonia lyase activity and protein level by light in tomato seedlings (2008), Plant Physiol. Biochem., 46, 444-451.
Organisms: Solanum lycopersicum
Protein: PAL (P35511) (three isozymes)
Natural substrates and products: L-phenylalanine -> (E)-cinnamate + NH3; PAL activity seems to be extraordinarily sensitive to the physiological state of the plant
Activators (+): red light, acting via phytochrome, stimulates phenylalanine ammonia lyase activity in cotyledons and hypocotyls of tomato seedlings in a manner dependent on de novo synthesis of protein and nucleic acid. Photostimulation of PAL activity likely requires dephosphorylation by a type 2C protein phosphatase, thus inhibition of protein phosphatase activity blocks increase in PAL activity without affecting the increase in PAL protein levels
Source tissue: cotyledon; hypocotyl; seedling
Subunits: x * 80000, SDS-PAGE
Molecular weight: 80000 Da (x * 80000, SDS-PAGE)
pH optimum: 8.8 (assay at)
Temperature optimum: 37 °C (assay at)
pI: 5 (isozyme PAL-II, isoelectric focusing); 5.5 (isozyme PAL-III, isoelectric focusing)
Names used: PAL

Yan, R.; Gao, S.; Yang, W.; Cao, M.; Wang, S.; Chen, F. Nickel toxicity induced antioxidant enzyme and phenylalanine ammonia-lyase activities in Jathropa curcas L. cotyledons (2008), Plant Soil Environ., 54, 294-300.
Organisms: Jatropha curcas
Natural substrates and products: L-phenylalanine -> (E)-cinnamate + NH3
Metals and ions: Ni2+ (induces the enzyme in cotyledons, highest activity at 0.40 mM nickel, overview)
Source tissue: cotyledon; seed
pH optimum: 8.8 (assay at)
Temperature optimum: 30 °C (assay at)
Names used: PAL